# Krueppel-like factor 11 (gene KLF11, UniProt O14901, HMDBP14482); also called Transforming growth factor-beta-inducible early growth response protein 2, TGFB-inducible early growth response protein 2, TIEG-2

Organism: Homo sapiens
Specific function: Transcription factor (PubMed:9748269, PubMed:10207080). Activates the epsilon- and gamma-globin gene promoters and, to a much lower degree, the beta-globin gene and represses promoters containing SP1-like binding inhibiting cell growth (PubMed:9748269, PubMed:10207080, PubMed:16131492). Represses transcription of SMAD7 which enhances TGF-beta signaling (By similarity). Induces apoptosis (By similarity).
Domains: zf-C2H2 (PF00096)

## Associated metabolites
TGF-beta

## Gene Ontology
Biological process: cellular response to peptide; regulation of transcription from RNA polymerase II promoter; regulation of transcription involved in G1/S phase of mitotic cell cycle; positive regulation of apoptotic process; negative regulation of cell proliferation; apoptotic process; negative regulation of transcription from RNA polymerase II promoter
Cellular component: focal adhesion; nucleus; nucleoplasm; chromatin; nuclear body; cytosol
Molecular function: sequence-specific DNA binding transcription factor activity; transcription regulatory region sequence-specific DNA binding; sequence-specific double-stranded DNA binding; RNA polymerase II core promoter proximal region sequence-specific DNA binding; DNA-binding transcription factor activity, RNA polymerase II-specific; metal ion binding

## References
PMID 14702039, PMID 15815621, PMID 15489334, PMID 23186163, PMID 9748269, PMID 10207080, PMID 11087666, PMID 16131492, PMID 15774581